The Membrane Trafficking Yip (Yip) Family (TC 9.B.135)

Transporter Classification Database family. Class 9: Incompletely Characterized Transport Systems; subclass 9.B: Putative transport proteins. Superfamily: YIP Superfamily. 15 transport systems.

9.B.135.1.1  5 TMS YPT-interacting protein 1, Yip1, of 248 aas and 5 TMSs in a 2 + 2 + 1 TMS arrangement. May be involved in membrane trafficing.
  Example: Yip1 of Saccharomyces cerevisiae (P53039) [Yeast]
  Protein: YIP1 (P53039) - Protein transport protein YIP1 - Saccharomyces cerevisiae (strain ATCC 204508 / S288c) (Baker's yeast) - 5 TMS - Endoplasmic reticulum membrane / Multi-pass membrane protein

9.B.135.1.2  Uncharacterized Yip1-like protein of 281 aas and 5 TMSs
  Example: UP of Arabidopsis thaliana [Plants]
  Protein: YIP4A (O64614) - Protein YIP4a - Arabidopsis thaliana (Mouse-ear cress) - 5 TMS

9.B.135.1.3  Putative ER-resident membrane protein of 255 aas and 5 TMSs.
  Example: ER protein of Giardia intestinalis [Dipomonadida (protozoan parasite)]
  Protein: Q86GS2 - Putative ER-resident membrane protein - Giardia intestinalis - 5 TMS

9.B.135.1.4  Yip5 of 257 aas and 5 TMSs.
  Example: Yip5 of Labrus bergylta (ballan wrasse)
  Protein: XP_020505099.1 - protein YIPF5 - Labrus bergylta - 5 TMS

9.B.135.1.5  Uncharacterized protein of 261 aas and 5 TMSs
  Example: UP of Pristionchus pacificus
  Protein: PDM74368.1 - hypothetical protein PRIPAC_41724 - Pristionchus pacificus - 5 TMS

9.B.135.1.6  Yip4 of 235 aas and 5 C-terminal TMSs.
  Example: Yip4 of Saccharomyces cerevisiae (Baker's yeast)
  Protein: YIP4 (P53093) - Protein YIP4 - Saccharomyces cerevisiae (strain ATCC 204508 / S288c) (Baker's yeast) - 5 TMS - Golgi apparatus membrane / Multi-pass membrane protein

9.B.135.1.7  YipF4 of 244 aas and 5 TMSs in a 2 + 3 TMS arrangement (residues 110 - 244). It, together with YipF3 (TC# 9.B.135.2.1)regulate autophagic turnover of the Golgi apparatus (Kitta et al. 2024).
  Example: YipF4 of Homo sapiens
  Protein: YIPF4 (Q9BSR8) - Protein YIPF4 - Homo sapiens (Human) - 5 TMS - Golgi apparatus / Multi-pass membrane protein

9.B.135.2.1  5TMS YipF3; Natural killer cell-specific antigen, KLIP1. of 350 aas and 5 TMSs between residues 150 and 290. YipF3 and YipF4 regulate autophagic turnover of the Golgi apparatus (Kitta et al. 2024).
  Example: YipF3 of Homo sapiens (Q9GZM5) [Animals]
  Protein: YIPF3 (Q9GZM5) - Protein YIPF3 - Homo sapiens (Human) - 5 TMS - Cell membrane / Multi-pass membrane protein

9.B.135.2.2  Uncharacterized protein of 273 aas and 5 TMSs
  Example: UP of Oryza sativa [Plants]
  Protein: Q60EM1 - Os05g0455800 protein - Oryza sativa subsp. japonica (Rice) - 5 TMS

9.B.135.2.3  YipF1 of 306 aas and 5 TMSs. YIPF6 forms complexes with YIPF1 and YIPF2 for their stable expression and localization within the Golgi apparatus.These three proteins may play roles in Golgi assembly and glycan synthesis (Soonthornsit et al. 2017).
  Example: YipF1 of Homo sapiens
  Protein: YIPF1 (Q9Y548) - Protein YIPF1 - Homo sapiens (Human) - 5 TMS - Membrane / Multi-pass membrane protein

9.B.135.2.4  YipF1 of 313 aas and 5 TMSs
  Example: YipF1 of Acanthamoeba castellanii
  Protein: ACA1_184780 (L8H566) - Protein YIPF - Acanthamoeba castellanii str. Neff - 5 TMS - Membrane / Multi-pass membrane protein

9.B.135.2.5  Yip1B-like protein of 307 aas and 5 TMSs.
  Example: Yip1B-like protein of Ciona intestinalis (Transparent sea squirt) (Ascidia intestinalis)
  Protein: LOC100176210 (F6WPS3) - Uncharacterized protein - Ciona intestinalis (Transparent sea squirt) - 4 TMS

9.B.135.2.6  Yip1 protein of 297 aas and 6 or 7 TMSs.
  Example: Yip1 of Stylonychia lemnae (ciliate)
  Protein: CDW76090.1 - yip1 domain containing protein - Stylonychia lemnae - 6 TMS

9.B.135.2.7  YipF2 protein of 315 aas and 5 C-terminal TMSs. It is a trans-golgi protein which functions in golgi reassembly and glycan synthesis (Soonthornsit et al. 2017).
  Example: YIPF2 of Homo sapiens
  Protein: YIPF2 (Q9BWQ6) - Protein YIPF2 - Homo sapiens (Human) - 5 TMS - Golgi apparatus / Multi-pass membrane protein

9.B.135.2.9  Yip5 of 310 aas and 5 C-terminal TMSs.
  Example: Yip5 of Saccharomyces cerevisiae (Baker's yeast)
  Protein: YIP5 (P53108) - Protein YIP5 - Saccharomyces cerevisiae (strain ATCC 204508 / S288c) (Baker's yeast) - 5 TMS - Membrane / Multi-pass membrane protein